Pathway: trehalose degradation
Organism: Sulfolobus acidocaldarius (strain ATCC 33909 / DSM 639 / JCM 8929 / NBRC 15157 / NCIMB 11770)

Class: Glycan degradation

Sub-pathway: D-glucose from alpha,alpha-trehalose
Step 1 of 1: Trehalase 1, gene treH1 (Saci_1816), UniProt Q4J7W0, EC 3.2.1.28
  alpha,alpha-trehalose + H2O = alpha-D-glucose + beta-D-glucose [RHEA:32675] PMID:29574614, PMID:29642287
  Evidence for the pathway: curator inference
Step 1 of 1: Trehalase 2, gene treH2 (Saci_1250), UniProt Q4J9D4, EC 3.2.1.28
  alpha,alpha-trehalose + H2O = alpha-D-glucose + beta-D-glucose [RHEA:32675] PMID:29574614
  Evidence for the pathway: curator inference
